Complex: PPP4C-PPP4R4 complex
Species: Homo sapiens
Database: CORUM
Description: PP4R4 forms a novel cytosolic complex with PP4c, independent from the complexes containing PP4R1, PP4R2·PP4R3, and alpha4, and the regulatory subunits of PP4c have evolved different modes of interaction with the catalytic subunit. (PMID:18715871)
Functions: protein serine/threonine phosphatase activity; cytosol
Purification: mass spectrometry studies of complexes
Reference: PMID 18715871

Subunits (2):
- PPP4R4 (protein phosphatase 4 regulatory subunit 4): Serine/threonine-protein phosphatase 4 regulatory subunit 4
- PPP4C (protein phosphatase 4 catalytic subunit): Serine/threonine-protein phosphatase 4 catalytic subunit
